Organism: Homo sapiens
Modification: phosphorylation

Substrates and sites (the sources may list a subunit or partner of the modifying enzyme):
- BAG6: Thr1080 [HPRD, PhosphoSite, REACH; PMID 20459822]
- [this protein]: Tyr159 [HPRD, KEA, PhosphoSite, SIGNOR, phosphoELM; PMID 10699974, 15988018]
- KIF3A: Thr672 [PhosphoSite, REACH; PMID 32935890]
- RPTOR: Thr908 [PhosphoSite, REACH, SIGNOR, Sparser; PMID 22356909, 25243405, 31277692]

Enzyme: CILK1
Protein name: Serine/threonine-protein kinase ICK